Tyr-kinases
Mus musculus, iPTMnet

Note: the organism is that of the substrates

Substrates (phosphorylation sites) (1):
- Cd79a (CD79A antigen (immunoglobulin-associated alpha)): Y204 (UniProt); PMID 11449366
